An enzyme

Reaction
  ATP-independent breakage of single-stranded DNA, followed by passage and rejoining

This enzyme is DNA topoisomerase.
EC 5.6.2.1
Class: Isomerases > Isomerases altering macromolecular conformation > Enzymes altering nucleic acid conformation
Systematic name: DNA topoisomerase
Also called: type I DNA topoisomerase; untwisting enzyme; relaxing enzyme; nicking-closing enzyme; swivelase; omega-protein; deoxyribonucleate topoisomerase; topoisomerase

Comment
  These enzymes bring about the conversion of one topological isomer of DNA into another, e.g., the relaxation of superhelical turns in DNA, the interconversion of simple and knotted rings of single-stranded DNA, and the intertwisting of single-stranded rings of complementary sequences, cf. EC 5.6.2.2 DNA topoisomerase (ATP-hydrolysing).

Orthologs
  Poxviridae DNA topoisomerase 1B (TOP1, H6R, K25988)
  DNA topoisomerase I (TOP1, K03163): human TOP1MT, TOP1; budding yeast TOP1; Arabidopsis TOP1ALPHA, TOP1BETA
  DNA topoisomerase III (topB, K03169): E. coli topB
  DNA topoisomerase I (topA, K03168): E. coli topA
  DNA topoisomerase III (TOP3, K03165): human TOP3A, TOP3B; budding yeast TOP3; Arabidopsis AT2G32000, TOP3A

History
  EC 5.6.2.1 created 1984 as 5.99.1.2 transferred 2019 to EC 5.6.2.1

References
  Gellert M. DNA topoisomerases. Annu Rev Biochem 50:879-910 (1981) PMID:6267993
